Relations of Homo sapiens INPP5J in HumanCyc, through Pathway Commons
The pairs below are inferred automatically from reactions and complexes. Any citations are for those, not for the pair itself.

INPP5J catalyses a step that precedes the step catalysed by INPP4A [PMID 1718960, 7608176, 7721860, 7761412, 8132601, 8723348 and 17 more]; INPP4B [PMID 1718960, 7608176, 7721860, 7761412, 8723348, 8769125 and 16 more]; PLCB1 [PMID 10593988]; PLCB3 [PMID 10593988]; PLCB4 [PMID 10593988]; PLCG1 [PMID 10593988]; PLCH2 [PMID 10593988].